# Cells
Organism: Homo sapiens
Source: UniProt tissue, tissue

Members (11):
1. CALD1, CD6, DEAF1, DUX4, GFRAL, GPR37, KRT4, LPXN, PLK5, PTPN22, SPDYA